Automatic matches of the figure's words to Homo sapiens gene names (unchecked): EGF, HGF, PTCH1, SMO, APC, MTOR

Caption: This figure represents the TGF-β signaling pathway cross talk with other related signaling pathways
Paper: Exploring TGF-β Signaling in Cancer Progression: Prospects and Therapeutic Strategies. Khansa Ali Sheikh, et al. Onco Targets Ther. 2025;18(NA). PMC11846535, F2
Pathway figure: Exploring TGFB Signaling in Cancer Progression: Prospects and Therapeutic Strategies
